Impact of lifestyle intervention such as sleep on modulation of autophagic pathway
Regulation of autophagy‐mediated pathways by diet, physical activity, and sleep in Alzheimer's disease. Ajish Ariyath, et al. Alzheimers Dement. 2026 Feb;22(2). PMC12928064, F4

Impact of lifestyle intervention such as sleep on modulation of autophagic pathway. During REM sleep, variations in intracellular Ca2 + concentrations activate Ca2+/CaMKKβ, which in turn promotes AMPK to inhibit mTOR, thereby promoting autophagy. During REM sleep deprivation, reduction in Ca2 + concentrations reduce autophagy via mTOR. These lifestyle modifications maintain and regulate autophagy, which is essential for preserving cellular integrity and averting age‐related disorders, including neurodegenerative diseases. AMPK, adenosine monophosphate‐activated protein kinase; ATG, autophagy regulated genes; CaMKKβ, calmodulin‐dependent protein kinase β; mTOR, mechanistic target of rapamycin; REM, rapid eye movement; ULK1, Unc‐51 like autophagy activating kinase 1

Text mining of the figure suggests these Homo sapiens genes: TSC2, TSC1, RHEB, MTOR, ULK1, ATG13, ATG101
Text mining of the figure suggests these Mus musculus genes: Tsc2, Tsc1, Rheb, Mtor, Ulk1, Atg13, Atg101
